allantoin degradation to glyoxylate III (PWY-5705)

Organism: Pseudomonas aeruginosa PAO1
Source: PAMDB

Proteins:
Ureidoglycolate hydrolase (allA, PA1514); N-carbamoyl-beta-alanine amidohydrolase hydantoinase (PA0444)

Metabolites:
S-ureidoglycine; ammonium; CO2; H2O; (S)-(+)-allantoin; H+; allantoate; S-ureidoglycolate; urea; glyoxylate